thiosulfate disproportionation III (quinone)

Organisms with evidence: Salmonella enterica subsp. enterica serovar Typhimurium
Source: MetaCyc

Reactions in order:
1. thiosulfate + a menaquinol => sulfite + hydrogen sulfide + a menaquinone + H+ (EC 1.8.5.5; RXN-18001)
   enzyme: thiosulfate reductase (quinone) [Salmonella enterica], encoded by phsA (STM2065) + phsB (STM2064) + phsC (STM2063); cofactors: bis(guanylyl molybdopterin) cofactor, an iron-sulfur cluster

Genes (3): phsA, phsB, phsC

Identifier: PWY-7813
Pathway class: Generation of Precursor Metabolites and Energy; Thiosulfate Disproportionation
Expected taxonomic range: Bacteria
